Reaction: Phosphatidic acid (homo sapiens) (MNXM1107824) + N-(9Z,12Z-octadecadienoyl)-ethanolamine (MNXM60186) = 1-Linoleoylglycerophosphoethanolamine (Delta 9,12) (MNXM744829) + H2O (WATER)
Not balanced or not checked.
Compounds:
- Phosphatidic acid (homo sapiens) (MNXM1107824; biggM:pa_hs), C5H5O8P*2, charge -2, SMILES [*]C(=O)OCC(COP(=O)([O-])[O-])OC([*])=O
- N-(9Z,12Z-octadecadienoyl)-ethanolamine (MNXM60186; chebi:64032), C20H37NO2, charge 0, SMILES CCCCC/C=C\C/C=C\CCCCCCCC(=O)NCCO
- 1-Linoleoylglycerophosphoethanolamine (Delta 9,12) (MNXM744829; biggM:pelinl_hs), C23H44NO7P, charge 0, SMILES CCCCC/C=C/C/C=C/CCCCCCCC(=O)OCC(O)COP(=O)(O)OCCN
- H2O (WATER; mnx:WATER), H2O, charge 0, SMILES [H]O[H]

The same reaction in each source database:
- BiGG: Phosphatidic acid (homo sapiens) + Linoleoyl Ethanolamide = H2O H2O + 1-Linoleoylglycerophosphoethanolamine (Delta 9,12)

Names: Formation of Linoleoyl Ethanolamide

Source identifiers: BiGG PELINETH
MetaNetX MNXR160506
